Curated chemical-gene interactions, Comparative Toxicogenomics Database
Organism: Salmo salar

The compound results in decreased expression of mRNA:
- BCLX (PMID 21458559)

The compound results in increased expression of mRNA:
- CYP1A (PMID 21458559)

Interactions in context:
- the compound binds to and results in increased activity of AHR2A protein (PMID 18063141)
- the compound binds to and results in increased activity of AHR2B protein (PMID 18063141)
- the compound binds to and results in increased activity of AHR2D protein (PMID 18063141)
- the compound binds to and results in increased activity of AHR2G protein (PMID 18063141)

Compound: Tetrachlorodibenzodioxin (MeSH D013749)
